Text mining of the figure suggests these Homo sapiens genes: IFNA10, IFNA6, IFNA7, IFNA14, IFNA8, IFNA16, IFNA5, IFNA4, SAMHD1, IFNA13, IFNA2, IFNA21, IFNA17, IFNA1

Caption: HIV-1 infection and intrinsic immune response in SAMHD1-deficient mouse cells. Intracellular dNTP concentrations are significantly increased in multiple cell types from samhd1-null mouse cells compared with control cells, indicating that mSAMHD1 acts as a dNTP hydrolase in vivo to reduce the intracellular dNTP pool. Spontaneous transcriptional induction of type I IFN-stimulated genes (ISGs) has been observed in several cell types and tissues from samhd1-null mice compared with wild-type mice. Therefore, mSAMHD1 might play a role in regulating the IFN signaling pathway in vivo, although the innate sensor that triggers the spontaneous ISG responses is unclear. Transduction of SAMHD1-deficient mice or derived cells with HIV-1 vectors is increased relative to wild-type mice or murine cells, which appears to be dependent on the affinity for dNTPs of the HIV-1 RT and the experimental conditions in these studies (refer to Table ). RT, HIV-1 reverse transcriptase.
Paper: Samhd1 knockout mice: modeling retrovirus restriction in vivo. Li Wu. Retrovirology. 2013;10:142-142. PMC3842632, Figure 1
Pathway figure: HIV-1 infection and intrinsic immune response in SAMHD1-deficient mouse cells
